Mir369 (MGI:MGI:3619374)
GO-CAM causal activity model. Organism: Mus musculus.

Annotated activities:
- Mir369 acts causally upstream of or within cellular response to phenylalanine [expression pattern: PMID 26822703]
- Mir369 acts causally upstream of or within long-term synaptic potentiation [expression pattern: PMID 25858512]
- Mir369 acts causally upstream of or within cellular response to leukemia inhibitory factor [expression pattern: PMID 20439489]
- Mir369 acts causally upstream of or within cellular response to glucose stimulus [direct assay: PMID 20417623]